Regulon: UxuR2 regulon
Organism: Burkholderia cepacia AMMD
Source: RegPrecise 3
Regulator type: Transcription factor
Size: 9 genes in 2 operons
Method: comparative genomics reconstruction; positions are relative to the first gene's start codon
Biological process: Glucuronate utilization; Galacturonate utilization
Regulator family: GntR/Others
Regulator locus tag: Bamb_1229
Regulog: UxuR2 - Burkholderia

Regulated operons:
- mglA-Bamb_1227-Bamb_1226-tas-COG3618-tdh-uxaB-uxaA. Sites: CCATTGGTATGGTCACTTC at -129 (score 4); CAATTGGCTTGACCAGATG at -100 (score 5.4); CAACTGGACTGGCCAGTTG at -57 (score 5.6). Genes: mglA (Bamb_1228): sugar ABC transporter, ATP-binding component; Bamb_1227: sugar ABC transport system, permease protein RbsC (TC 3.A.1.2.1); Bamb_1226: sugar ABC transporter, periplasmic ribose-binding protein RbsB (TC 3.A.1.2.1); tas (Bamb_1225): L-fuco-beta-pyranose dehydrogenase; COG3618 (Bamb_1224): Amidohydrolase 2; tdh (Bamb_1223): Alcohol dehydrogenase GroES-like; uxaB (Bamb_1222): Altronate oxidoreductase; uxaA (Bamb_1221): Altronate hydrolase (EC 4.2.1.7).
- uxuR2. Sites: CAACTGGCCAGTCCAGTTG at -156 (score 5.6); CATCTGGTCAAGCCAATTG at -113 (score 5.4); GAAGTGACCATACCAATGG at -84 (score 4). Genes: uxuR2 (Bamb_1229): Predicted transcriptional regulator for glucuronate/galacturonate utilization, GntR family.
